GGNBP2
Organism: Homo sapiens
Identifier: Q9H3C7
Protein name: Gametogenetin-binding protein 2

Regulation collected from pathway and interaction resources:
E2F4 (Transcription factor E2F4) regulates transcription of GGNBP2 [HTRIdb; PMID 17531812]

Intercellular roles and location: intracellular